ZBTB8OS (Homo sapiens): relations recorded in Comparative Toxicogenomics Database

ZBTB8OS is affected by 17beta-estradiol [PMID 23019147]; CH-223191 [PMID 28655636]; acrylamide [PMID 32763439]; all-trans-retinoic acid [PMID 21934132]; aristolochic acid A [PMID 33212167]; benzo[a]pyrene [PMID 20064835, 26238291, 32717239]; benzo[a]pyrene diol epoxide I [PMID 26238291]; bilirubin IXalpha [PMID 20196124]; butan-1-ol [PMID 29432896]; coumestrol [PMID 19167446]; dicrotophos [PMID 28302478]; doxorubicin [PMID 29803840]; fonofos [PMID 22847954]; ivermectin [PMID 32959892]; lead(0) [PMID 28903495]; parathion [PMID 22847954]; sunitinib [PMID 31533062]; terbufos [PMID 22847954]; urethane [PMID 28818685]; valproic acid [PMID 23179753, 25979313, 29154799]; vorinostat [PMID 27188386].